Ciprofloxacin
Cirrhinus mrigala, Comparative Toxicogenomics Database, MeSH D002939

Ciprofloxacin affects the activity of protein:
- CAT (PMID 33382204)

Effects on cell and tissue processes:
- Ciprofloxacin affects chloride ion homeostasis, in Serum (PMID 33382204)
- Ciprofloxacin affects glutathione transferase activity, in Gills (PMID 33382204)
- Ciprofloxacin affects glutathione transferase activity, in Kidney (PMID 33382204)
- Ciprofloxacin results in increased glutathione transferase activity, in Liver (PMID 33382204)
- Ciprofloxacin affects lipid catabolic process, in Gills (PMID 33382204)
- Ciprofloxacin affects lipid catabolic process, in Liver (PMID 33382204)
- Ciprofloxacin affects lipid catabolic process, in Kidney (PMID 33382204)
- Ciprofloxacin results in increased lipid droplet formation, in Liver (PMID 33382204)
- Ciprofloxacin results in increased necrotic cell death, in Gills (PMID 33382204)
- Ciprofloxacin results in increased necrotic cell death, in Kidney Tubules (PMID 33382204)
- Ciprofloxacin results in increased nucleus organization, in Liver (PMID 33382204)
- Ciprofloxacin affects potassium ion homeostasis, in Serum (PMID 33382204)
- Ciprofloxacin affects sodium ion homeostasis, in Serum (PMID 33382204)
- Ciprofloxacin results in increased superoxide dismutase activity, in Gills (PMID 33382204)
- Ciprofloxacin results in increased superoxide dismutase activity, in Liver (PMID 33382204)
- Ciprofloxacin results in increased superoxide dismutase activity, in Kidney (PMID 33382204)
- Ciprofloxacin results in increased vacuole organization, in Gills, Cytoplasm (PMID 33382204)
- Ciprofloxacin results in increased vacuole organization, in Liver (PMID 33382204)
- Ciprofloxacin results in increased vacuole organization, in Kidney (PMID 33382204)
